camp
Metabolism Regulation Maps. Organism: Homo sapiens.

Interactions:
1. PDPK1 + PI(3,4,5)P3 => PDPK1:PI(3,4,5)P3
2. PI(3,4,5)P3:AKT => PI(3,4,5)P3:AKT {phosphorylated} (catalysed by PDPK1:PI(3,4,5)P3)
3. PDE3B => PDE3B {phosphorylated} (catalysed by PI(3,4,5)P3:AKT {phosphorylated}, PKA-C)
4. cAMP => AMP (catalysed by PDE3B {phosphorylated})
5. PI(4,5)P2 => PI(3,4,5)P3 (catalysed by PI3K)
6. AKT + PI(3,4,5)P3 => PI(3,4,5)P3:AKT
7. 2xPKA-R:2xPKA-C + cAMP => 2xPKA-R:cAMP:2xPKA-C
8. 2xPKA-R:cAMP:2xPKA-C => PKA-C + 2xPKA-R:cAMP

Genes: AKT1, AKT2, AKT3, PDPK1, PRKAR1A, PRKAR1B, PRKAR2A, PRKAR2B, PRKACA, PRKACB, PRKACG, PIK3CA, PIK3CB, PIK3R1, PIK3R2, PIK3R3, PDE3B

Small molecules and drugs: PI(3,4,5)P3, cAMP, PI(4,5)P2, AMP